pcna (ZFIN:ZDB-GENE-000210-8)
Organism: Danio rerio
Type: Gene Ontology causal activity model

Annotated activities:
- pcna acts causally upstream of or within response to bacterium [direct assay: PMID 17055441]
- pcna acts causally upstream of or within response to activity [direct assay: PMID 16966387]
Other statements:
- pcna (located in nucleus) [direct assay: PMID 16002344]